Pathway figure: Therapeutic effects of Gancao Xiexin Decoction on renal ischemia-reperfusion injury based on network pharmacology and experimental validation
Paper: Therapeutic effects of Gancao Xiexin Decoction on renal ischemia-reperfusion injury based on network pharmacology and experimental validation. Hongfeng Jin, et al. BMC Nephrol. 2026;27(NA). PMC12849612, F5
Automatic matches of the figure's words to Homo sapiens gene names (unchecked): EBP, RHEB, TSC2, GRB2, BCR, SYK, CD19, PDK1, PTEN, PROC, RBL2, MB, MDM2
Automatic matches of the figure's words to Mus musculus gene names (unchecked): tor, Ebp, Rheb, Tsc2, Grb2, ras, Br, Bcr, Syk, Cd19, cla, Pdk1, Pten, Tcl1, Proc, Rbl2, Mb, Mdm2

Caption: The PI3K-AKT signaling pathway, where red and green colors represent up-regulated and down-regulated proteins, respectively
